Aloesin (cpd05890) in ModelSEED biochemistry

formula C19H21O9, charge -1, mass 394.0; SMILES CC(=O)Cc1cc(=O)c2c(C)cc([O-])c([C@@H]3O[C@H](CO)[C@@H](O)[C@H](O)[C@H]3O)c2o1; InChIKey HKIKAXXIWJHWLY-ZIIYPAMZSA-M

KEGG C08994; MetaCyc CPD-11558

Formed in:
- 2-acetonyl-7-hydroxy-5-methylchromone + D-Glucose <=> H2O + Aloesin (rxn21087)
- D-Glucose + 2-acetonyl-7-hydroxy-5-methylchromone <=> H2O + Aloesin (rxn41563)